Type: protein
Organism: Homo sapiens

Targets:
[this protein] is a component of RNA Polymerase I (complex). PMID 22260999
[this protein] is a component of RNA Polymerase III (complex). PMID 12391170

Regulator: POLR1C
Identifier: O15160
Protein name: DNA-directed RNA polymerases I and III subunit RPAC1